Fzd9+Lrp5
Organism: Mus musculus

Ligands in cell-cell communication lists:
1. Wnt1 (Proto-oncogene Wnt-1): listed by CellChatDB v2, LIANA mouse consensus; WNT signalling; secreted signaling; KEGG: mmu04310; PMID 23209147
2. Wnt10a (Protein Wnt-10a): listed by CellChatDB v2, LIANA mouse consensus; WNT signalling; secreted signaling; KEGG: mmu04310; PMID 23209147
3. Wnt10b (Protein Wnt-10b): listed by CellChatDB v2, LIANA mouse consensus; WNT signalling; secreted signaling; KEGG: mmu04310; PMID 23209147
4. Wnt16 (Protein Wnt-16): listed by CellChatDB v2, LIANA mouse consensus; WNT signalling; secreted signaling; KEGG: mmu04310; PMID 23209147
5. Wnt2 (Protein Wnt-2): listed by CellChatDB v2, LIANA mouse consensus; WNT signalling; secreted signaling; KEGG: mmu04310; PMID 23209147
6. Wnt2b (Protein Wnt-2b): listed by CellChatDB v2, LIANA mouse consensus; WNT signalling; secreted signaling; KEGG: mmu04310; PMID 23209147
7. Wnt3 (Proto-oncogene Wnt-3): listed by CellChatDB v2, LIANA mouse consensus; WNT signalling; secreted signaling; KEGG: mmu04310; PMID 23209147
8. Wnt3a (Protein Wnt-3a): listed by CellChatDB v2, LIANA mouse consensus; WNT signalling; secreted signaling; KEGG: mmu04310; PMID 23209147
9. Wnt4 (Protein Wnt-4): listed by CellChatDB v2, LIANA mouse consensus; WNT signalling; secreted signaling; KEGG: mmu04310; PMID 23209147
10. Wnt6 (Protein Wnt-6): listed by CellChatDB v2, LIANA mouse consensus; WNT signalling; secreted signaling; KEGG: mmu04310; PMID 23209147
11. Wnt7a (Protein Wnt-7a): listed by CellChatDB v2, LIANA mouse consensus; WNT signalling; secreted signaling; KEGG: mmu04310; PMID 23209147
12. Wnt7b (Protein Wnt-7b): listed by CellChatDB v2, LIANA mouse consensus; WNT signalling; secreted signaling; KEGG: mmu04310; PMID 23209147
13. Wnt8a (Protein Wnt-8a): listed by CellChatDB v2, LIANA mouse consensus; WNT signalling; secreted signaling; KEGG: mmu04310; PMID 23209147
14. Wnt8b (Protein Wnt-8b): listed by CellChatDB v2, LIANA mouse consensus; WNT signalling; secreted signaling; KEGG: mmu04310; PMID 23209147
15. Wnt9a (Protein Wnt-9a): listed by CellChatDB v2, LIANA mouse consensus; WNT signalling; secreted signaling; KEGG: mmu04310; PMID 23209147
16. Wnt9b (Protein Wnt-9b): listed by CellChatDB v2, LIANA mouse consensus; WNT signalling; secreted signaling; KEGG: mmu04310; PMID 23209147
17. Wnt5b (Protein Wnt-5b): listed by LIANA mouse consensus